CSNK1E: pathway-derived functional interactions
Reactome functional interaction network. Organism: Homo sapiens.

CSNK1E acts on [activation, catalysis, inhibition, same complex] GSK3B.
CSNK1E acts on [activation, catalysis, same complex] APC, CTNNB1.
CSNK1E acts on [activation, same complex, shared input] BYSL, FAU, LTV1, PER1, PER2, PNO1, RIOK1, RIOK2, RPP14, RPP21, RPP25, RPP30, RPP38, RPP40, RPS10, RPS11, RPS12, RPS13, RPS14, RPS15, RPS15A, RPS16, RPS17, RPS18, RPS19, RPS2, RPS20, RPS21, RPS23, RPS24, RPS25, RPS26, RPS27, RPS27A, RPS28, RPS29, RPS3, RPS3A, RPS4X, RPS4Y1, RPS5, RPS6, RPS7, RPS8, RPS9, RPSA, TSR1.
CSNK1E acts on [activation, same complex] YWHAE, YWHAG.
CSNK1E acts on [activation, shared input] RIOK3.
CSNK1E acts on [activation] FOXO1, GLI2, SFN, TP53, YWHAB, YWHAH, YWHAQ, YWHAZ.
CSNK1E acts on [catalysis, same complex] APC2, PPP2CB, PPP2R5A, PPP2R5B, PPP2R5C, PPP2R5D, PPP2R5E.
CSNK1E acts on [catalysis] RAB8A.
CSNK1E acts on and is acted on by [activation, catalysis, same complex, shared input] NOB1.
CSNK1E acts on and is inhibited (-) by [activation, catalysis, inhibition, same complex] AXIN1.
CSNK1E acts on and is inhibited (-) by [activation, catalysis, inhibition] DVL1, DVL2, DVL3.
CSNK1E acts on and is inhibited (-) by [activation, inhibition] FZD5, GSK3A, LRP6, WNT3A.
CSNK1E acts on and is inhibited (-) by [catalysis, inhibition] ARR3, ARRB1, ARRB2, SAG.
CSNK1E is acted on by [activation] CSNK2A1, CSNK2B, SEPTIN2.
CSNK1E is acted on by [catalysis, same complex, shared input] PLK1.
CSNK1E is functionally linked, without direction, to [activation, inhibition] CSNK2A2.
CSNK1E is functionally linked, without direction, to [same complex, same reaction] PRKACA.
CSNK1E is functionally linked, without direction, to [same complex, shared input] AHI1, AJUBA, B9D1, B9D2, BMAL1, BORA, BTRC, C2CD3, CC2D2A, CEP164, CEP83, CEP89, CLOCK, CREBBP, CRY1, CRY2, CSNK1D, FBF1, FBXW11, HMMR, KMT2A, MARK4, MKS1, MZT1, MZT2A, MZT2B, NEDD1, NME7, NPHP1, NPHP4, NUMA1, PER3, RAB11A, RAB3IP, RPGRIP1L, SCLT1, TCTN1, TCTN2, TCTN3, TMEM216, TMEM67, TPX2, TTBK2, TUBG1, TUBG2, TUBGCP2, TUBGCP3, TUBGCP4, TUBGCP5, TUBGCP6.
CSNK1E is functionally linked, without direction, to [same complex] ACTR1A, AKAP9, ALMS1, AURKA, CCP110, CDK1, CDK5RAP2, CEP131, CEP135, CEP152, CEP162, CEP192, CEP250, CEP290, CEP41, CEP43, CEP57, CEP63, CEP70, CEP72, CEP76, CEP78, CEP97, CETN2, CKAP5, CLASP1, CNTRL, CPAP, DCTN1, DCTN2, DCTN3, DYNC1H1, DYNC1I2, DYNLL1, HAUS1, HAUS2, HAUS3, HAUS4, HAUS5, HAUS6, HAUS7, HAUS8, HSP90AA1, IQCB1, KIF24, MAPRE1, NDE1, NEK2, NINL, ODF2, OFD1, PAFAH1B1, PCM1, PCNT, PLK4, PPP2R1A, PRKAR2B, SDCCAG8, SFI1, SSNA1, TUBA1A, TUBA4A, TUBB, TUBB4A, TUBB4B.
CSNK1E is functionally linked, without direction, to [same reaction] BUD23.
CSNK1E is inhibited by (-) [inhibition] CSNK2A3, PPP1CA, PPP1CB, PPP1CC.